MNXR197919: trans-3-hydroxy-L-proline hydro-lyase (1-pyrroline-2-carboxylate-forming)

Reaction: trans-3-hydroxy-L-proline (MNXM1371801) = 1-pyrroline-2-carboxylate (MNXM957) + H2O (WATER)
Mass and charge balanced.
Compounds:
- trans-3-hydroxy-L-proline (MNXM1371801; chebi:57938), C5H9NO3, charge 0, SMILES O=C([O-])[C@H]1[NH2+]CC[C@@H]1O
- 1-pyrroline-2-carboxylate (MNXM957; chebi:39785), C5H7NO2, charge 0, SMILES O=C([O-])C1=[NH+]CCC1
- H2O (WATER; mnx:WATER), H2O, charge 0, SMILES [H]O[H]
EC numbers: 4.2.1.171 (cis-L-3-hydroxyproline dehydratase); 4.2.1.77 (trans-L-3-hydroxyproline dehydratase)

The same reaction in each source database:
- KEGG R04374 (trans-3-hydroxy-L-proline hydro-lyase (1-pyrroline-2-carboxylate-forming)): trans-3-Hydroxy-L-proline <=> 1-Pyrroline-2-carboxylate + H2O
- MetaCyc TRANS-L-3-HYDROXYPROLINE-DEHYDRATASE-RXN: trans-3-hydroxy-L-proline => 1-pyrroline-2-carboxylate + H2O + H+
- Rhea 10320: trans-3-hydroxy-L-proline = 1-pyrroline-2-carboxylate + H2O
- SABIO-RK 4070: trans-L-3-Hydroxyproline = H2O + delta1-Pyrroline 2-carboxylate
- ModelSEED rxn03037 (trans-L-3-Hydroxyproline hydro-lyase; R04374; trans-3-hydroxy-L-proline hydro-lyase (1-pyrroline-2-carboxylate-forming)): trans-L-3-Hydroxyproline = H2O + 1-Pyrroline-2-carboxylate
- ModelSEED rxn27341 (trans-L-3-hydroxyproline hydro-lyase; TRANS-L-3-HYDROXYPROLINE-DEHYDRATASE-RXN.c; trans-L-3-hydroxyproline dehydratase; trans-L-3-hydroxyproline hydro-lyase (delta1-pyrroline-2-carboxylate-forming)): (2S,3S)-3-hydroxypyrrolidine-2-carboxylic acid = H2O + 1-pyrroline 2-carboxylate
- ModelSEED rxn44971: trans-L-3-Hydroxyproline = H2O + 1-pyrroline 2-carboxylate
